MNXR171436: reaction in the MetaNetX namespace

Reaction: NADH + O2 + 4beta-formylmethyl-4alpha-methyl-5alpha-cholesta-8,24-dien-3beta-ol = 4beta-carboxy-4alpha-methyl-5alpha-cholesta-8,24-dien-3beta-ol + NAD(+) + H2O
Mass and charge balanced.

The same reaction in each source database:
- MetaCyc RXN-20114: 4beta-formyl-4alpha-methyl-5alpha-cholesta-8,24-dien-3beta-ol + NADH + dioxygen => 4beta-carboxy-4alpha-methyl-5alpha-cholesta-8,24-dien-3beta-ol + NAD+ + H2O
- Rhea 60080: 4beta-formylmethyl-4alpha-methyl-5alpha-cholesta-8,24-dien-3beta-ol + NADH + O2 = 4beta-carboxy-4alpha-methyl-5alpha-cholesta-8,24-dien-3beta-ol + NAD(+) + H2O
